NUP160: innate immunity interactions
Curated in InnateDB. Organism: Homo sapiens.

EED interacts with NUP160 (physical association). anti bait coimmunoprecipitation, epithelial cell, prostate gland, PMID 24457600; affinity chromatography technology, PMID 24457600